TP53TG3C (Homo sapiens): relations recorded in Comparative Toxicogenomics Database

TP53TG3C is affected by 2-palmitoylglycerol [PMID 37199045]; gold molecular entity [PMID 34973136].